Relations of Homo sapiens WAS in Comparative Toxicogenomics Database, through Pathway Commons

WAS is affected by (Z)-3-butylidenephthalide [PMID 23770345]; 17beta-estradiol [PMID 15223131, 18692832]; Resveratrol [PMID 23557933]; Zinc deficiency [PMID 22171008]; all-trans-retinoic acid [PMID 16140955, 33167477]; aristolochic acid A [PMID 33212167]; atrazine [PMID 22378314]; benzo[a]pyrene [PMID 21569818, 27901495, 32234424]; bisphenol A [PMID 15223131, 18180321, 32156529]; cobalt dichloride [PMID 19376846]; fonofos [PMID 22847954]; nickel atom [PMID 24768652, 25583101]; ozone [PMID 35430440]; paracetamol [PMID 29067470]; parathion [PMID 22847954]; progesterone [PMID 18692832]; quercitrin [PMID 25193878]; raloxifene hydrochloride [PMID 15849065]; tamoxifen [PMID 15590111]; terbufos [PMID 22847954].